Caption: Catechins-loaded biopolymer nano formulations antioxidant/pro-oxidant/antiproliferative presumptive pathway and activity in intra- and inter-cellular environment of normal and cancer cells [,,,,,,,,,,,,,]: (A). In intracellular normal cell environment: (A1). Diffusive transport via protein transporters, (A2). Intracellular degradation of the bioflavonoid/biopolymer composite, subsequent catechins release, (A3). In mitochondrion environment. (B). In intracellular cancer cell environment: (B1). Entrance into the cancer cell, (B2). Intracellular degradation, subsequent catechins release, (B3,B4). Increased ROS production, (B5). Inactivation of enzymes. (C). In intercellular environment: opening of tight junctions between cells with a reversible effect on the tight junctions’ integrity.
Paper: Catechins within the Biopolymer Matrix—Design Concepts and Bioactivity Prospects. Zvezdelina Yaneva, et al. Antioxidants (Basel). 2020 Dec;9(12):1180. PMC7761086, F8
Pathway figure: Catechins-loaded biopolymer nano formulations antioxidant/pro-oxidant/antiproliferative presumptive pathway and activity in intra- and inter-cellular environment of normal and cancer cells [,,,,,,,,,,,,,]: (A)
